A KEGG ortholog group

[Functional classification]
KEGG Orthology (KO) > Not Included in Pathway or Brite > Unclassified: metabolism > Enzymes with EC numbers

This ortholog is cation-transporting P-type ATPase E.
KEGG ortholog K12952
Symbol: ctpE
EC: 7.2.2.-

[Genes in model organisms]
Mycobacterium tuberculosis H37Rv: ctpE

[Cross-references]
COG: COG0474
GO: 0019829
TC: 3.A.3.23
